# MERTK mutation
KEGG variant 10461v1, Homo sapiens
Type: Loss of function
Gene: MERTK  MER proto-oncogene, tyrosine kinase

Variations
  mutations; OmimVar: 604705

Networks
  Efferocytosis (nt06535)

Diseases
  Retinitis pigmentosa (H00527)

References
  Gal A et al. Mutations in MERTK, the human orthologue of the RCS rat retinal dystrophy gene, cause retinitis pigmentosa. Nat Genet 26:270-1 (2000) PMID:11062461
